Schematic diagram illustrating the role of TTPAL in inhibiting breast cancer progression
TTPAL inhibits the progression of breast cancer and reprograms tumor-associated macrophages by inhibiting JAK2/STAT3 signaling pathway. Lingfang Du, et al. Breast Cancer Res. 2026 Apr 5;28(NA). PMC13188368, F7

Schematic diagram illustrating the role of TTPAL in inhibiting breast cancer progression. TTPAL inhibits breast cancer progression via suppressing JAK2/STAT3 pathway and reducing M2 polarization of TAMs

Text mining of the figure suggests these Homo sapiens genes: TTPAL, JAK2, STAT3
